MNXR101298: reaction in the MetaNetX namespace

Reaction: 2 UDP (MNXM1102128) + N2cdl4n4m2masn (MNXM164989) = 2 UDP-N-acetyl-alpha-D-glucosamine (MNXM1104529) + L4n4m2masn (MNXM162680)
Not balanced or not checked.
Compounds:
- UDP (MNXM1102128; chebi:58223), C9H11N2O12P2, charge -3, SMILES O=C1C=CN([C@@H]2O[C@H](COP(=O)([O-])OP(=O)([O-])[O-])[C@@H](O)[C@H]2O)C(=O)N1
- N2cdl4n4m2masn (MNXM164989; biggM:n2cdl4n4m2masn)
- UDP-N-acetyl-alpha-D-glucosamine (MNXM1104529; chebi:57705), C17H25N3O17P2, charge -2, SMILES CC(=O)N[C@H]1[C@@H](OP(=O)([O-])OP(=O)([O-])OC[C@H]2O[C@@H](N3C=CC(=O)NC3=O)[C@H](O)[C@@H]2O)O[C@H](CO)[C@@H](O)[C@@H]1O
- L4n4m2masn (MNXM162680; biggM:l4n4m2masn)

The same reaction in each source database:
- BiGG M16N1216N3T1g: 2 H+ + 2 UDP C9H11N2O12P2 + N2cdl4n4m2masn[g] = 2 UDP-N-acetyl-D-glucosamine + L4n4m2masn[g]
